Reaction: 4-Methylene-2-oxoglutarate (MNXM1369195) + H2O (WATER) = (R)-4-hydroxy-4-methyl-2-oxoglutarate (MNXM2196)
Mass and charge balanced.

The same reaction in each source database:
- ModelSEED: Parapyruvate = H2O + 4-Methylene-2-oxoglutarate
- ModelSEED: H2O + 4-Methylene-2-oxoglutarate = CPD-187

Names: R05078; R108-RXN.c
EC numbers: 4.2.1.-
Source identifiers: ModelSEED rxn03442, ModelSEED rxn20664
MetaNetX MNXR195804
